FCGR3A-mediated phagocytosis (part 1 of 2)

Organism: Homo sapiens
Source: Reactome R-HSA-9664422; GO: Fc-gamma receptor signaling pathway involved in phagocytosis (GO:0038096)

The Fc gamma receptors (FCGRs) have been reported to facilitate Leishmania internalization, especially when in its amastigote form (Ueno et al. 2012). Following cell-to-cell propagation within an established infection or reinfection of a previously infected host, the IgG produced by the host covers the surface of Leishmania amastigote parasites, making them more susceptible to phagocytosis through FCGRs (Polando et al. 2013).
Classically, phagocytosis via FCGRs has been associated with the subsequent activation of Rac GTPases and Cdc42 which in turn activate the phagocyte's NADPH oxidase, contributing to the activation of killing mechanisms (Ueno et al. 2012).
Evidence (PubMed): 22726697, 23543768

Part of: Leishmania phagocytosis

Steps in order, 27 in all:

Step 1. IgG binds LPG1G2 in the amastigote form of Leishmania
Reaction: IgG [extracellular region] + LPG1G2 [plasma membrane] -> IgG:LPG1G2 [plasma membrane]
The internalization of Leishmania amastigotes by macrophages is thought to be mediated mainly through opsonization with immunoglobulins (Igs) which bind FcγRs, stimulating the uptake (Morehead et al 2002 & Padigel et al. 2005). Glycoinositol phospholipids (GIPLs) are the most abundant glycolipids on the surface of the amastigote form of Leishmania parasites and Buxbaum and colleagues showed that IgG1 in mice, binds the GIPL molecules on the amastigote stage of L. mexicana to subsequently induced the phagocytosis through FcγRs (Buxbaum 2013).
Where:
  IgG = complex of 2 Ig Antibody Light Chain, 2 IgG Heavy Chain
  Ig Antibody Light Chain = any of Ig Kappa, Ig Lambda
  Ig Kappa = complex of Ig Kappa Light Chain V Region, IGKC
  Ig Kappa Light Chain V Region = any of IGKV4-1, IGKV1-5, IGLV(23-?), IGKV A18 (IGKV2-29), Ig kappa chain V region EV15 (IGKV5-2), Ig kappa chain V-I region AG (IGKV1D-33), Ig kappa chain V-I region AU (IGKV1D-33), Ig kappa chain V-I region BAN (IGKV1-16), Ig kappa chain V-I region DEE (IGKV1D-39), Ig kappa chain V-I region Daudi (IGKV1D-39), Ig kappa chain V-I region Gal (IGKV1-17), Ig kappa chain V-I region HK101 (IGKV1D-16), Ig kappa chain V-I region Wes (IGKV1D-12), Ig kappa chain V-II region Cum (IGKV2D-40), Ig kappa chain V-II region FR (IGKV2D-28), Ig kappa chain V-II region RPMI 6410 (IGKV2-30), Ig kappa chain V-III region B6 (IGKV3-20), Ig kappa chain V-III region POM (IGKV3-15), Ig kappa chain V-III region VG (IGKV3-11), IGHV1-2, IGKV1-12, IGKV2-28 (IGKV2D-28), IGKV2D-30, IGKV3D-20
  Ig Lambda = complex of Ig Lambda C region, Ig Lambda Light Chain V Region
  Ig Lambda C region = any of IGLC1, IGLC2, IGLC3, IGLC6, IGLC7
  Ig Lambda Light Chain V Region = any of IGLV8-61(1-?), IGLV4-3, IGLV1-36(1-?), IGLV2-18(1-?), IGLV2-33(1-?), IGLV3-16(1-?), IGLV5-37(1-?), IGLV1-40(1-?), IGLV1-44(1-?), IGLV3-22(1-?), IGLV7-43(1-?), IGLV5-45(1-?), IGLV4-60(1-?), IGLV10-54(1-?), IGLV2-11(1-?), IGLV2-23(1-?), IGLV3-25(1-?), IGLV3-27(1-?), IGLV3-12(1-?), IGLV7-46(1-?), IGLV11-55(1-?), IGLV4-69(1-?), Ig lambda chain V region 4A (IGLV7-43), Ig lambda chain V-I region HA (IGLV1-47), Ig lambda chain V-I region NEW (IGLV1-51), Ig lambda chain V-I region NEWM (IGLV1-40), Ig lambda chain V-I region VOR (IGLV1-44), Ig lambda chain V-II region BOH (IGLV2-11), Ig lambda chain V-II region MGC (IGLV2-8), Ig lambda chain V-II region NEI (IGLV2-23), Ig lambda chain V-II region TOG (IGLV2-14), Ig lambda chain V-III region LOI (IGLV3-21), Ig lambda chain V-III region SH (IGLV3-19), Ig lambda chain V-IV region Bau (IGLV3-1), Ig lambda chain V-IV region Hil (IGLV3-25), Ig lambda chain V-IV region Kern (IGLV3-27), Ig lambda chain V-VI region AR (IGLV6-57)
  IgG Heavy Chain = complex of Ig Heavy Chain V Region, IgG C region
  Ig Heavy Chain V Region = any of IgH heavy chain V-III region VH26 precursor (IGHV3-23), IGHV7-81(1-?), IGHV(1-?), Ig heavy chain V-I region EU (IGHV1-69), Ig heavy chain V-I region HG3 (IGHV1-46), Ig heavy chain V-II region MCE (IGHV2-5), Ig heavy chain V-II region NEWM (IGHV4-59), Ig heavy chain V-II region OU (IGHV2-70), Ig heavy chain V-II region WAH (IGHV4-39), Ig heavy chain V-III region BRO (IGHV3-13), Ig heavy chain V-III region BUT (IGHV3-53), Ig heavy chain V-III region CAM (IGHV3-30), Ig heavy chain V-III region DOB (IGHV3-9), Ig heavy chain V-III region JON (IGHV3-7), Ig heavy chain V-III region KOL (IGHV3-33), Ig heavy chain V-III region TRO (IGHV3-11), Ig heavy chain V-III region WEA (IGHV3-48), Ig heavy chain V-II region ARH-77 (IGHV4-34), IGHV1-2
  IgG C region = any of IGHG1, IGHG2, IGHG3, IGHG4
  IgG:LPG1G2 = complex of IgG, LPG1G2
Evidence (PubMed): 23675550, 12117970, 15879134
Followed by: step 3
Leads on, in another pathway, to: Opsonized leishmania amastigote binds FCGR3 (in FCGR3A-mediated IL10 synthesis)

Step 2. IgG binds the surface of the amastigote form of Leishmania
Reaction: Lma amastigote surface [plasma membrane] + IgG [extracellular region] -> IgG:Lma amastigote surface [plasma membrane]
The internalization of Leishmania amastigotes by macrophages is thought to be mediated mainly through opsonization with immunoglobulins (Igs) which bind Fc gamma receptors (FCGRs), stimulating their uptake (Morehead et al 2002 & Padigel et al. 2005). Glycoinositol phospholipids (GIPLs) are the most abundant glycolipids on the surface of the amastigote form of Leishmania parasites and Buxbaum and colleagues showed that IgG1 in mice binds GIPL molecules on the amastigote stage of L. mexicana to subsequently induce phagocytosis through FCGRs (Buxbaum 2013).
Where:
  IgG:Lma amastigote surface = complex of IgG, Lma amastigote surface
Evidence (PubMed): 23675550, 21037092, 18070890
Followed by: step 3

Step 3. IgG:Lma antigens binds FCGR3A:CD3 dimers
Reaction: IgG:Lma antigens + FCGRIIIA:CD3G/CD3Z dimers -> IgG:Lma antigens:FCGR3A:CD3 dimers
Compartment: plasma membrane
FCGRIII (CD16) is a low affinity Fc gamma receptor and is encoded by two genes (A and B), the transmembrane form FCGRIIIA and the GPI anchored FCGRIIIB (Edberg et al. 1989). FCGRIIIA is involved in phagocytosis and is expressed in macrophages and natural killer cells as a multi chain complex consisting of a single alpha chain containing IgG binding domains and a signal transducing gamma and/or zeta dimer (Wirthmuller et al. 1992, Lanier et al. 1989, Garcia Garcia & Rosales 2002). Both gamma and zeta chains contain a conserved immunoreceptor tyrosine based activation motif (ITAM), which has 2 copies of the YXXL sequence (Isakov 1997). However, the gamma chain of FCGRIIIA is approximately sixfold more efficient in mediating phagocytosis than the zeta subunit (Park & Schreiber 1995). Phosphorylation of the conserved tyrosine residues of the ITAM in these accessory proteins is required for the phagocytic signal mediated by FCRGIIIA.
The first step in Fc-gamma receptor (FCGR) phagocytosis is binding and clustering of FCGRs by IgG-coated foreign particles (For this particular pathway the coated foreing particle is the Leishmania parasite). FCGR are clustered at the cell surface by multivalent antigen-antibody complexes and recruited to lipid raft micro domains; monovalent ligand binding is insufficient to generate a signal.
This cross linking results in the localisation of FCGRs into lipid rafts and this may aid in their recruiting and complexing with additional signalling proteins associated with lipid rafts (Kono et al. 2002). This is followed by phosphorylation of the tyrosine residues within the ITAM located on the cytoplasmic portion of accessory gamma/zeta chains by membrane associated tyrosine kinases of the Src family (Park et al. 1993).
Where:
  IgG:Lma antigens = any of IgG:Lma amastigote surface, IgG:LPG1G2
  FCGRIIIA:CD3G/CD3Z dimers = complex of CD3G/CD3Z dimers, FCGR3A
  CD3G/CD3Z dimers = any of CD3G homodimer, CD3G:CD3Z heterodimer, CD3Z homodimer
  CD3G homodimer = complex of 2 CD3G
  CD3G:CD3Z heterodimer = complex of CD3G, CD247-1
  CD3Z homodimer = complex of 2 CD247-1
  IgG:Lma antigens:FCGR3A:CD3 dimers = complex of IgG:Lma antigens, FCGRIIIA:CD3G/CD3Z dimers
Evidence (PubMed): 12488490, 1314888, 12077245, 9000531, 2532305, 8408660, 2474607, 8408649

Step 4. Sequestering and phosphorylation FCGR3A in lipid rafts
Reaction: IgG:Lma antigens:FCGR3A:CD3 dimers [plasma membrane] + ATP [cytosol] -> ADP [cytosol] + IgG:Lma antigens:FCGR3A:p-CD3 dimers [plasma membrane]
Catalysed by: Src family kinases (SFKs) [cytosol], protein tyrosine kinase activity (EC 2.7.10.2)
After cross linking, Fc gamma receptors are sequestered to lipid rafts where they are complexed with some of the tyrosine kinases of Src family and undergo phosphorylation on the tyrosine residues contained in conserved ITAM sequences. At least six out of nine members of the Src family kinases (SRC, FYN, FGR, HCK, YES and LYN ) have been identified in the phagocytic cells and are implicated in the initiation of Fc gamma mediated signaling. (Suzuki et al. 2000, Majeed et al. 2001, Kwiatkowska et al. 2003). Some of these kinases have been found associated with specific receptors. In monocytes HCK and LYN have been found associated with FCGRI (Durden et al. 1995), whereas only HCK with FCGRIIA (Ghazizadeh et al. 1994) while FGR in neutrophils (Hamada et al. 1993) and LCK in NK cells with FCGRIIIA (Pignata et al. 1993)
The implication of Src kinases in phosphorylation was first supported by pharmacological findings that herbimycin A, a tyrosine kinase inhibitor relatively specific for Src-family kinases, potently suppressed Fc receptor mediated functions (Greenberg et al. 1993, Suzuki et al. 2000). However, their particular involvement in phagocytosis remains unclear, as targeted disruption of single or multiple Src family genes did not result in significant alterations in phagocytosis (Hunter et al. 1993, Fitzer Attas et al. 2000, Suzuki et al. 2000). HCK, FGR and LYN triple-deficient (-/-) macrophages have shown significant delays in FCGR mediated phagocytosis, but these deficiencies do not completly disrupt the process (Fitzer Attas et al. 2000).
Tyrosine residues Y288 and Y304 (Y282 and Y298 according to the literature reference, it is 6 residues shorter compared to uniprot entry due to an alternate initiation codon usage), within ITAM sequence in the cytoplasmic domain of FCGRIIA are the key target sites that are phosphorylated by Src family kinases (Mitchell et al, 1994). In case of FCGRIA and FCGRIIIA the specific tyrosine residues within ITAMs of the associated gamma/zeta chains are phosphorylated by activated Src family kinases (SFKs) (Park et al. 1993).
Where:
  IgG:Lma antigens:FCGR3A:p-CD3 dimers = complex of IgG:Lma antigens, FCGR3A:p-CD3 dimers
  FCGR3A:p-CD3 dimers = complex of FCGR3A, p-CD3 dimers
  p-CD3 dimers = any of p-Y160,Y171-CD3G dimer, p-Y160,Y171-CD3G:p-6Y-CD3Z, p-6Y-CD247 dimer
  p-Y160,Y171-CD3G dimer = complex of 2 p-Y160,Y171-CD3G
  p-Y160,Y171-CD3G: with O4'-phospho-L-tyrosine at 160, O4'-phospho-L-tyrosine at 171
  p-Y160,Y171-CD3G:p-6Y-CD3Z = complex of p-6Y-CD247, p-Y160,Y171-CD3G
  p-6Y-CD247: with O4'-phospho-L-tyrosine at 72, O4'-phospho-L-tyrosine at 83, O4'-phospho-L-tyrosine at 111, O4'-phospho-L-tyrosine at 123, O4'-phospho-L-tyrosine at 142, O4'-phospho-L-tyrosine at 153
  p-6Y-CD247 dimer = complex of 2 p-6Y-CD247
  Src family kinases (SFKs) = any of SRC-1, LYN, FGR, Hck-1, Fyn, YES1
Evidence (PubMed): 8327512, 8258691, 8405229, 10861086, 8408660, 7521687, 16921024, 8132624, 9000504, 11698501, 10684859, 1372004, 7535819, 12508114
Follows, from another pathway: Opsonized leishmania amastigote binds FCGR3 (in FCGR3A-mediated IL10 synthesis)
Followed by: step 5

Step 5. SYK binds IgG:Lma antigens:FCGR3A:p-CD3 dimers
Reaction: SYK [cytosol] + IgG:Lma antigens:FCGR3A:p-CD3 dimers [plasma membrane] -> IgG:Lma antigens:FCGR3A:p-CD3 dimers:SYK [plasma membrane]
SYK is a tyrosine kinase related to ZAP70 that is expressed in all hematopoietic cells and coimmunoprecipitates with the gamma chain associated with FCGRIIIA in macrophages and with FCERI in mast cells. SYK is very important for FCGR phagocytosis and is recruited to these phosphorylated ITAM residues through its two SRC homology 2 (SH2) domains (Agarwal et al. 1993). When SYK kinase expression is inhibited with antisense oligonucleotides both in vitro and in vivo, phagocytosis and inflammation are abolished (Matsuda et al. 1997). The domain structure of SYK comprises a regulatory region at the N-terminus consisting of a pair of SH2 domains separated by an inter-SH2 linker called interdomain A, an SH2-domain-kinase linker termed interdomain B, and a C-terminal kinase domain (Arias-Palomo et al. 2009). In resting state SYK exists in an auto-inhibited conformation by the interactions between the SH2-SH2 regulatory region and the inter-SH2 linker and the catalytic domain. This interdomain interaction reduces the conformational flexibility required by the kinase domain for catalysis (Arias-Palomo et al. 2007). Changes in the orientation of the SH2 domains could control the disruption of the auto inhibitory interactions and the activation of SYK. These movements could be totally or partially induced by the binding to phosphorylated ITAMs and/or phosphorylation of tyrosine residues in interdomain A or B (Arias-Palomo et al. 2009). Tsang et al. suggested that SYK functions as an OR-gate switch with respect to phosphorylation and ITAM binding, as either one stimulus OR the other is sufficient to cause full activation (Tsang et al. 2008).
Where:
  IgG:Lma antigens:FCGR3A:p-CD3 dimers:SYK = complex of SYK, IgG:Lma antigens:FCGR3A:p-CD3 dimers
Evidence (PubMed): 8226994, 7522622, 8340414, 7530449, 8862523, 9314552, 18818202, 18021750
Followed by: step 6

Step 6. Phosphorylation of SYK attached to FCGR3A by Src kinases
Reaction: IgG:Lma antigens:FCGR3A:p-CD3 dimers:SYK [plasma membrane] + 6 ATP [cytosol] -> 6 ADP [cytosol] + IgG:Lma antigens:FCGR3A:p-CD3 dimers:p-6Y-SYK [plasma membrane]
Catalysed by: Src family kinases (SFKs) [cytosol], protein tyrosine kinase activity (EC 2.7.10.2)
Multiple sites of phosphorylation are known to exist in SYK, which both regulate its activity and also serve as docking sites for other proteins. Some of these sites include Y131 of interdomain A, Y323, Y348, and Y352 of interdomain B, and Y525 and Y526 within the activation loop of the kinase domain and Y630 in the C-terminus (Zhang et al. 2002, Lupher et al. 1998, Furlong et al. 1997). Phosphorylation of these tyrosine residues disrupts autoinhibitory interactions and results in kinase activation even in the absence of phosphorylated ITAM tyrosines (Tsang et al. 2008). SYK is primarily phosphorylated by Src family kinases and this acts as an initiating trigger by generating few molecules of activated SYK which are then involved in major SYK autophosphorylation (Hillal et al. 1997).
Where:
  IgG:Lma antigens:FCGR3A:p-CD3 dimers:p-6Y-SYK = complex of IgG:Lma antigens:FCGR3A:p-CD3 dimers, p-6Y-SYK
  p-6Y-SYK: with O4'-phospho-L-tyrosine at 348, O4'-phospho-L-tyrosine at 352, O4'-phospho-L-tyrosine at 525, O4'-phospho-L-tyrosine at 526, O4'-phospho-L-tyrosine at 131, O4'-phospho-L-tyrosine at 323
Evidence (PubMed): 9857068, 9050880, 12417718, 9042338, 18818202
Followed by: step 7, step 10
Leads on, in another pathway, to: Recruitment of PLCgamma to membrane due to FCGR3A effect (in FCGR3A-mediated IL10 synthesis); Recruitment of VAV1 to p-6Y-SYK (in Regulation of actin dynamics for phagocytic cup formation)

Step 7. CRKII:DOCK180:ELMO binds FCGR3A
Reaction: CRK:DOCK180:ELMO1,ELMO2 [cytosol] + IgG:Lma antigens:FCGR3A:p-CD3 dimers:p-6Y-SYK [plasma membrane] -> IgG:Leishmania surface:p-FCGR3A:p-6Y-SYK:CRKII:DOCK180:ELMO [plasma membrane]
Macrophages lacking all the three isoforms of VAV did not affect FCGR-mediated phagocytosis suggesting that RAC1 is regulated by GEFs other than VAV downstream of the FCGR (Hall et al 2006). DOCK180, a member of GEFs, is found to be involved in the activation of RAC1. DOCK180 associates with the adaptor protein CRKII and the complex is found to accumulate at the phagocytic cup. DOCK180 is recruited to the sites of phagocytosis by binding to SH3 domain of CRKII through its proline-rich motif (Hasegawa et al 1996). CRKII is likely recruited to the activated FCGR complex by binding phosphorylated ITAM tyrosines on the receptor or through other phosphotyrosines on ancillary proteins that are recruited to the receptor complex (Lee et al 2007). Unlike the usual GEFs, DOCK180 does not contain the conserved Dbl homology (DH) domain. Instead, it has a DHR-2 or DOCKER domain capable of loading RAC with GTP (Brugnera et al 2002). Binding of DOCK180 to RAC alone is insufficient for GTP loading, and a DOCK180-ELMO interaction is required. ELMO1, as well as ELMO2, form a complex with DOCK180 and they function together as a bipartite GEF to optimally activate RAC (Gumienny et al 2001, Brugnera et al 2002).
Where:
  CRK:DOCK180:ELMO1,ELMO2 = complex of ELMO1,ELMO2, DOCK1, CRK
  ELMO1,ELMO2 = any of ELMO1, ELMO2
  IgG:Leishmania surface:p-FCGR3A:p-6Y-SYK:CRKII:DOCK180:ELMO = complex of CRK:DOCK180:ELMO1,ELMO2, IgG:Lma antigens:FCGR3A:p-CD3 dimers:p-6Y-SYK
Evidence (PubMed): 17308335, 11595183, 8657152, 16472672, 12134158
Followed by: step 8

Step 8. DOCK180 exchanges GTP for GDP on RAC1:GDP
Reaction: GTP [cytosol] + RAC1:GDP [plasma membrane] -> RAC1:GTP [plasma membrane] + GDP [cytosol]
Catalysed by: IgG:Leishmania surface:p-FCGR3A:p-6Y-SYK:CRKII:DOCK180:ELMO [plasma membrane], guanyl-nucleotide exchange factor activity (active unit: CRK:DOCK180:ELMO1,ELMO2)
RAC1 is activated from inactive GDP-bound state to active GTP-bound form by the GEF activity of DOCK180:ELMO complex.
Where:
  RAC1:GDP = complex of GDP, RAC1
  RAC1:GTP = complex of GTP, RAC1
Evidence (PubMed): 17308335
Follows, from another pathway: Recruitment of CRKII:DOCK180:ELMO complex to FCGR (in Regulation of actin dynamics for phagocytic cup formation)
Followed by: step 13

Step 9. PI(3,4,5)P3 binds VAV1,2,3
Reaction: PIP3 [plasma membrane] + VAV1,2,3 [cytosol] -> PIP3:VAV1,2,3 [plasma membrane]
Vav interacts directly with PIP2 and PIP3, with a fivefold selectivity for PIP3 over PIP2. PIP3 gives a twofold stimulation of Vav1 GEF activity while PIP2 leads to 90% inhibition. Binding probably occurs through the PH domain, known to bind phosphoinositides.
Where:
  PIP3 = 1-phosphatidyl-1D-myo-inositol 3,4,5-trisphosphate(7-)
  VAV1,2,3 = any of VAV1, VAV2, VAV3
  PIP3:VAV1,2,3 = complex of PIP3, VAV1,2,3
Evidence (PubMed): 9438848
Follows, from another pathway: p-Y348-SYK phosphorylates VAV family (in GPVI-mediated activation cascade); PI3K alpha, beta, gamma convert PIP2 to PIP3 (in GPVI-mediated activation cascade); VEGFA dimer:p-6Y-VEGFR2 dimer:PI3K phosphorylates PIP2 to PIP3 (in VEGFA-VEGFR2 Pathway)
Followed by: step 10
Leads on, in another pathway, to: Src kinases phosphorylate VAV (in VEGFA-VEGFR2 Pathway); VAV1 is a GEF for Rho/Rac family GTPases (in GPVI-mediated activation cascade)

Step 10. VAV1,2,3:PI(3,4,5)P3 binds p-6Y-SYK
Reaction: IgG:Lma antigens:FCGR3A:p-CD3 dimers:p-6Y-SYK + PIP3:VAV1,2,3 -> IgG:Leishmania surface:FCGR3Ap-CD3 dimers:p-6Y-SYK:VAV1,2,3:PI(3,4,5)P3
Compartment: plasma membrane
VAV family members are cytoplasmic guanine nucleotide exchange factors (GEFs) for Rho-family GTPases (RAC, RHO and CDC42). VAV1 is found predominantly in hematopoietic cells, whereas VAV2 and VAV3 are more broadly expressed. VAV proteins link the cell surface receptors like FCGR to the intracellular Rho GTPases and the actin cytoskeleton during phagocytosis (Hall et al 2006). Experiments using two-hybrid system suggest that VAV1 with its SH2 domain directly binds to the phosphorylated Y342 of SYK (Deckert et al. 1996). VAV proteins are also recruited to membrane through their PH domain by binding PI(3,4,5)P3 produced by PI3K.
Where:
  IgG:Leishmania surface:FCGR3Ap-CD3 dimers:p-6Y-SYK:VAV1,2,3:PI(3,4,5)P3 = complex of IgG:Lma antigens:FCGR3A:p-CD3 dimers:p-6Y-SYK, PIP3:VAV1,2,3
Evidence (PubMed): 16546099, 8986718
Followed by: step 11

Step 11. p-6Y-SYK phosphorylates VAV1,2,3
Reaction: ATP [cytosol] + IgG:Leishmania surface:FCGR3Ap-CD3 dimers:p-6Y-SYK:VAV1,2,3:PI(3,4,5)P3 [plasma membrane] -> ADP [cytosol] + IgG:Leishmania surface:p-FCGR3A:p-6Y-SYK:p-VAV1,2,3:PI(3,4,5)P3 [plasma membrane]
Catalysed by: IgG:Lma antigens:FCGR3A:p-CD3 dimers:p-6Y-SYK [plasma membrane], protein tyrosine kinase activity (active unit: p-6Y-SYK) (EC 2.7.10.2)
VAV proteins exist in an auto-inhibitory state folded in such a way as to inhibit the GEF activity of its DH domain. This folding is mediated through binding of tyrosines in the acidic domain to the DH domain and through binding of the CH domain to the C1 region. Activation of VAV may involve at least three different events to relieve this auto-inhibition. Phosphorylation of the tyrosines in the acidic domain causes them to be displaced from the DH domain, binding of a ligand to the CH domain may cause it to release the C1 domain and binding of PIP3 to PH domain may alter its conformation. VAV1 is phosphorylated on Y174 in the acidic domain, and this is mediated by Syk and Src-family tyrosine kinases. Once activated, VAV1 is then involved in the activation of RAC and CDC42 downstream of FCGR.
Where:
  IgG:Leishmania surface:p-FCGR3A:p-6Y-SYK:p-VAV1,2,3:PI(3,4,5)P3 = complex of p-VAV family:PIP3, IgG:Lma antigens:FCGR3A:p-CD3 dimers:p-6Y-SYK
  p-VAV family:PIP3 = complex of PIP3, p-VAV family
  p-VAV family = any of p-Y174-VAV1, p-Y172-VAV2, p-Y173-VAV3
  p-Y174-VAV1: with O4'-phospho-L-tyrosine at 174
  p-Y172-VAV2: with O4'-phospho-L-tyrosine at 172
  p-Y173-VAV3: with O4'-phospho-L-tyrosine at 173
Evidence (PubMed): 12670394, 8809042
Followed by: step 12
Leads on, in another pathway, to: Activation of RAC1 by VAV (in Regulation of actin dynamics for phagocytic cup formation)

Step 12. p-VAV1,2,3 exchanges GTP for GDP on RAC1:GDP
Reaction: RAC1:GDP [plasma membrane] + GTP [cytosol] -> RAC1:GTP [plasma membrane] + GDP [cytosol]
Catalysed by: IgG:Leishmania surface:p-FCGR3A:p-6Y-SYK:p-VAV1,2,3:PI(3,4,5)P3 [plasma membrane], guanyl-nucleotide exchange factor activity (active unit: p-VAV family)
The organized movements of membranes and the actin cytoskeleton are coordinated in phagocytosis by small GTPases of the Rho family. Specifically, RAC1 and CDC42 are known to be stimulated upon engagement of FCGR and are essential for the extension of the pseudopods that surround and engulf the phagocytic particle (Scott et al 2005). RAC1 is known to regulate actin dynamics. It is active throughout the phagocytic cup and activated RAC1 is necessary to assemble F actin. However, closing the phagocytic cup requires RAC1 to be deactivated (Naakaya et al 2007). Deletion of RAC1 prevents FCGR mediated phagocytosis (Hall et al 2006). RAC1 activation involves transition from an inactive GDP bound to an active GTP bound state catalysed by guanine exchanges factors (GEFs). VAV has been implicated in the activation of RAC1 (Patel et al 2002).
Evidence (PubMed): 18591655, 15809313, 8990121, 11950933, 15169870, 16546099
Followed by: step 13

Step 13. RAC1:GTP and PIP3 bind WAVE Regulatory Complex (WRC)
Reaction: PIP3 [plasma membrane] + WRC [cytosol] + RAC1:GTP [plasma membrane] + BAIAP2 [cytosol] -> WRC:IRSp53/58:RAC1:GTP:PIP3 [plasma membrane]
WASP family verprolin-homologous proteins (WAVEs) function downstream of RAC1 and are involved in activation of the ARP2/3 complex. The resulting actin polymerization mediates the projection of the plasma membrane in lamellipodia and membrane ruffles. WAVEs exist as a pentameric hetero-complex called WAVE Regulatory Complex (WRC). The WRC consists of a WAVE family protein (WASF1, WASF2 or WASF3 - commonly known as WAVE1, WAVE2 or WAVE3), ABI (Abelson-interacting protein), NCKAP1 (NAP1, p125NAP1), CYFIP1 (SRA1) or the closely related CYFIP2 (PIR121), and BRK1 (HSPC300, BRICK). Of the three structurally conserved WAVEs in mammals, the importance of WAVE2 in activation of the ARP2/3 complex and the consequent formation of branched actin filaments is best established. WAVEs in the WRC are intrinsically inactive and are stimulated by RAC1 GTPase and phosphatidylinositols (PIP3). The C-terminal VCA domain of WAVE2 (and likely WAVE1 and WAVE3) which can bind both the ARP2/3 complex and actin monomers (G-actin) is masked in the inactive state. After PIP3 binds to the polybasic region of WAVE2 (and likely WAVE1 and WAVE3) and RAC1:GTP binds to the CYFIP1 (or CYFIP2) subunit of the WRC, allosteric changes most likely occur which allow WAVEs to interact with the ARP2/3 complex. The interactions between WAVEs and RAC1 are indirect. BAIAP2/IRSp53, an insulin receptor substrate, acts as a linker, binding both activated RAC1 and the proline-rich region of WAVE2 (and likely WAVE1 and WAVE3) and forming a trimolecular complex. CYFIP1 (or CYFIP2) in the WAVE regulatory complex binds directly to RAC1:GTP and links it to WAVE2 (and likely WAVE1 and WAVE3) (Derivery et al. 2009, Yamazaki et al. 2006, Takenawa & Suetsugu 2007, Chen et al. 2010, Pollard 2007, Lebensohn & Kirschner 2009).
Where:
  WRC = complex of BRK1, NCKAP1, ABI, CYFIP1,CYFIP2, NCKAP1L, WAVEs
  ABI = any of ABI1, ABI2
  CYFIP1,CYFIP2 = any of CYFIP1, CYFIP2
  WAVEs = any of WASF2, WASF1, WASF3
  WRC:IRSp53/58:RAC1:GTP:PIP3 = complex of PIP3, WRC, RAC1:GTP, BAIAP2
Evidence (PubMed): 19206172, 17164293, 16702231, 19917258, 21107423, 9843499, 17477841, 17183359
Follows, from another pathway: DOCK180:ELMO exchanges GTP for GDP, activating RAC1 (in VEGFA-VEGFR2 Pathway); VEGFA dimer:p-6Y-VEGFR2 dimer:PI3K phosphorylates PIP2 to PIP3 (in VEGFA-VEGFR2 Pathway); VAV exchanges GTP for GDP on RAC1, activating it (in VEGFA-VEGFR2 Pathway); Activation of RAC1 by the PXN:CRK complex (in PTK6 Regulates RHO GTPases, RAS GTPase and MAP kinases)
Followed by: step 14

Step 14. ABL phosphorylates WAVEs
Reaction: WRC:IRSp53/58:RAC1:GTP:PIP3 [plasma membrane] + 3 ATP [cytosol] -> 3 ADP [cytosol] + p-Y-WRC:IRSp53/58:RAC1:GTP:PIP3 [plasma membrane]
Catalysed by: ABL1 [cytosol], protein tyrosine kinase activity (EC 2.7.10.2)
Abelson interactor-1 (ABL) tyrosine kinase phosphorylates the strictly conserved tyrosine 150 in WAVE2 (Y151 in WAVE1 and WAVE3) (Leng et al. 2003, Chen et al. 2010).
Where:
  p-Y-WRC:IRSp53/58:RAC1:GTP:PIP3 = complex of PIP3, p-Y-WRC, RAC1:GTP, BAIAP2
  p-Y-WRC = complex of BRK1, p-Y-WAVE, NCKAP1, ABI, CYFIP1,CYFIP2, NCKAP1L
  p-Y-WAVE = any of p-Y150-WASF2, p-Y151-WASF1, p-Y151-WASF3
  p-Y150-WASF2: with O4'-phospho-L-tyrosine at 150
  p-Y151-WASF1: with O4'-phospho-L-tyrosine at 151
  p-Y151-WASF3: with O4'-phospho-L-tyrosine at 151
Evidence (PubMed): 21107423, 15657136
Followed by: step 22, step 15

Step 15. p-ERK phosphorylates WAVEs and ABI
Reaction: p-Y-WRC:IRSp53/58:RAC1:GTP:PIP3 [plasma membrane] + 8 ATP [cytosol] -> 8 ADP [cytosol] + p-Y,S,T-WRC:IRSp53/58:RAC1:GTP:PIP3 [cytosol]
Catalysed by: p-ERK dimer [cytosol], protein serine/threonine kinase activity (EC 2.7.11.-)
The ARP2/3 complex shows higher affinity for the phosphorylated VCA domain of WAVE2 than for the unphosphorylated VCA domain. WAVE proteins can be phosphorylated by various kinases. Active ERK (Mitogen activated protein kinase 3) phosphorylates the WAVE regulatory complex (WRC) on multiple serine/threonine sites within the proline-rich domains (PRDs) of WAVE2 and ABI1. Phosphorylation of the PRDs would disrupt their interaction with SH3 and PLP binding domains, potentially altering WRC activation. ERK phosphorylates both S343 and T346 in WAVE2 and S183, S216, S225, S392, and S410 in ABI1. Cumulatively, the phosphorylation of both WAVE2 and ABI in the WAVE regulatory complex (WRC) contributes to the RAC-induced WRC conformational change that exposes the VCA domain, leading to binding and activation of ARP2/3 (Mendoza et al. 2011, Nakanishi et al. 2007). ERK phosphorylation sites in WAVE2 are not strictly conserved in WAVE1 and WAVE3 but, based on the amino acid sequence, other potential ERK phosphorylation sites exist.
Where:
  p-Y,S,T-WRC:IRSp53/58:RAC1:GTP:PIP3 = complex of PIP3, RAC1:GTP, BAIAP2, p-Y,S,T-WRC
  p-Y,S,T-WRC = complex of BRK1, p-ABI, p-Y,S,T-WAVE, NCKAP1, CYFIP1,CYFIP2, NCKAP1L
  p-ABI = any of p-5S-ABI1, p-ABI2
  p-5S-ABI1: with O-phospho-L-serine at 183, O-phospho-L-serine at 216, O-phospho-L-serine at 225, O-phospho-L-serine at 392, O-phospho-L-serine at 410
  p-ABI2: with O-phospho-L-serine at 183, O-phospho-L-serine at 216, O-phospho-L-serine at 227, O-phospho-L-serine at 416
  p-Y,S,T-WAVE = any of p-Y150,S343,T346-WASF2, p-Y151,S,T-WASF1, p-Y151,S,T-WASF3
  p-Y150,S343,T346-WASF2: with O-phospho-L-serine at 343, O-phospho-L-threonine at 346, O4'-phospho-L-tyrosine at 150
  p-Y151,S,T-WASF1: with O4'-phospho-L-tyrosine at 151, O-phospho-L-serine, O-phospho-L-threonine
  p-Y151,S,T-WASF3: with O4'-phospho-L-tyrosine at 151, O-phospho-L-serine, O-phospho-L-threonine
  p-ERK dimer = any of phospho-ERK-1 dimer, p-T185,Y187 MAPK1 dimer
  phospho-ERK-1 dimer = complex of 2 p-T202,Y204-MAPK3
  p-T202,Y204-MAPK3: with O-phospho-L-threonine at 202, O4'-phospho-L-tyrosine at 204
  p-T185,Y187 MAPK1 dimer = complex of 2 p-T185,Y187-MAPK1
  p-T185,Y187-MAPK1: with O-phospho-L-threonine at 185, O4'-phospho-L-tyrosine at 187
Evidence (PubMed): 21419341, 17202194, 21107423, 15657136

Step 16. An unknown GEF exchanges GTP for GDP on CDC42:GDP
Reaction: CDC42:GDP [cytosol] + GTP [cytosol] -> CDC42-GTP [plasma membrane] + GDP [cytosol]
Catalysed by: Unknown GEF [cytosol], guanyl-nucleotide exchange factor activity
FCGR mediated phagocytosis requires CDC42 to stimulate actin polymerization, generating the force for phagocytic cup protrusion or pseudopod extension. CDC42 activation is restricted at the advancing edge of the phagocytic cup, where actin is concentrated, and is deactivated at the base of the phagocytic cup (Beemiller et al 2010). The mechanism behind the recruitment and activation of CDC42 during FCGR phagocytosis is unknown. VAV regulates the activation of RAC1 but not CDC42 and the GEF responsible for CDC42 activation during FCGR-mediated phagocytosis remains unidentified (Adam et al 2004, Patel et al 2002).
Where:
  CDC42:GDP = complex of CDC42, GDP
  CDC42-GTP = complex of GTP, CDC42
Evidence (PubMed): 9799231, 19955216, 11950933, 15169870
Followed by: step 19, step 17
Leads on, in another pathway, to: RAC1 and CDC42 activate PAK1 (in Regulation of actin dynamics for phagocytic cup formation)

Step 17. PtdIns(4,5)P2 binds WASP, N-WASP
Reaction: WASP/N-WASP [cytosol] + PIP2 [plasma membrane] -> PI(4,5)P2:WASP/N-WASP [plasma membrane]
Wiskott-Aldrich syndrome protein (WASP) and Neural-WASP (N-WASP, WASL) proteins are scaffolds that transduce signals from cell surface receptors to the activation of the ARP2/3 complex and actin polymerization. WASP and N-WASP possess a central GTPase binding domain (GBD) and an NH2-terminal WASP homology domain 1 (WH1) followed by a basic region (B), and a C-terminal VCA region that contains: a V domain (verprolin homology/WASP homology 2), a C domain (connecting), and an A motif (acidic). The VCA region is responsible for binding to and activating the ARP2/3 complex (Bompard & Caron 2004, Callebaut et al 1998). Under resting conditions, WASP and N-WASP are maintained in an autoinhibited state via interaction of the GBD and the VCA domains. This prevents access of the ARP2/3 complex and G-actin to the VCA region. Activated CDC42 binds to the GBD region of WASPs and this interaction releases the VCA region from autoinhibition, enabling binding of the ARP2/3 complex and stimulating actin polymerization (Kim et al 2000, Park & Cox 2009). Phosphoinositides (PtdIns(4,5)P2) interact with the basic (B) region in WASPs and this interaction is important for activation of the WASPs and the ARP2/3 complex (Higgs & Pollard 2000).
Where:
  WASP/N-WASP = any of WAS, WASL
  PIP2 = 1-phosphatidyl-1D-myo-inositol 4,5-bisphosphate(5-)
  PI(4,5)P2:WASP/N-WASP = complex of WASP/N-WASP, PIP2
Evidence (PubMed): 19741094, 19955216, 9883880, 10724160, 15452139, 10219243, 10995437
Followed by: step 18

Step 18. CDC42:GTP binds PtdIns(4,5)P2:WASP,N-WASP
Reaction: CDC42-GTP + PI(4,5)P2:WASP/N-WASP -> CDC42:GTP:WASP/N-WASP
Compartment: plasma membrane
Wiskott-Aldrich syndrome protein (WASP) and Neural-WASP (N-WASP, WASL) proteins are scaffolds that transduce signals from cell surface receptors to the activation of the ARP2/3 complex and actin polymerization. WASP and N-WASP possess a central GTPase binding domain (GBD) and an NH2-terminal WASP homology domain 1 (WH1) followed by a basic region (B), and a C-terminal VCA region that contains: a V domain (verprolin homology/WASP homology 2), a C domain (connecting), and an A motif (acidic). The VCA region is responsible for binding to and activating the ARP2/3 complex (Bompard & Caron 2004, Callebaut et al 1998). Under resting conditions, WASP and N-WASP are maintained in an autoinhibited state via interaction of the GBD and the VCA domains. This prevents access of the ARP2/3 complex and G-actin to the VCA region. Activated CDC42 binds to the GBD region of WASPs and this interaction releases the VCA region from autoinhibition, enabling binding of the ARP2/3 complex and stimulating actin polymerization (Kim et al 2000, Park & Cox 2009). Phosphoinositides (PtdIns(4,5)P2) interact with the basic (B) region in WASPs and this interaction is important for activation of the WASPs and the ARP2/3 complex (Higgs & Pollard 2000).
Where:
  CDC42:GTP:WASP/N-WASP = complex of CDC42-GTP, WASP/N-WASP, PIP2
Evidence (PubMed): 19741094, 9883880, 10724160, 15452139, 10219243, 10995437
Followed by: step 20

Step 19. Activation of WASP and N-WASP by CDC42
Reaction: CDC42-GTP [plasma membrane] + WASP/N-WASP [cytosol] + PIP2 [plasma membrane] -> CDC42:GTP:WASP/N-WASP [plasma membrane]
Wiskott-Aldrich syndrome protein (WASP) and Neural-WASP (N-WASP, WASL) proteins are scaffolds that transduce signals from cell surface receptors to the activation of the ARP2/3 complex and actin polymerization. WASP and N-WASP possess a central GTPase binding domain (GBD) and an NH2-terminal WASP homology domain 1 (WH1) followed by a basic region (B), and a C-terminal VCA region that contains: a V domain (verprolin homology/WASP homology 2), a C domain (connecting), and an A motif (acidic). The VCA region is responsible for binding to and activating the ARP2/3 complex (Bompard & Caron 2004, Callebaut et al 1998). Under resting conditions, WASP and N-WASP are maintained in an autoinhibited state via interaction of the GBD and the VCA domains. This prevents access of the ARP2/3 complex and G-actin to the VCA region. Activated CDC42 binds to the GBD region of WASPs and this interaction releases the VCA region from autoinhibition, enabling binding of the ARP2/3 complex and stimulating actin polymerization (Kim et al 2000, Park & Cox 2009). Phosphoinositides (PtdIns(4,5)P2) interact with the basic (B) region in WASPs and this interaction is important for activation of the WASPs and the ARP2/3 complex (Higgs & Pollard 2000).
Evidence (PubMed): 19741094, 9883880, 10724160, 15452139, 10219243, 10995437
Followed by: step 20

Step 20. WIP binds WASP,N-WASP, activating them
Reaction: CDC42:GTP:WASP/N-WASP [plasma membrane] + WIP family proteins [cytosol] + SH3 domain proteins [cytosol] -> CDC42:GTP:WASP/N-WASP:WIP:SH3 proteins [plasma membrane]
WASP interacting proteins (WIP) family includes WIPF1 (WIP), WIPF2 (WIRE,WICH) and WIPF3 (CR16, corticosteroids and regional expression-16). WIPs share a specific proline rich sequence that interacts with the WH1 domain of WASP and N-WASP (WASL). WIPs form heterocomplexes with WASPs and may contribute to the WASP protein stability (Aspenstrom 2002, Kato et al. 2002, Ho et al. 2001, Moreau et al. 2000).
SH3 domain containing adaptor proteins like GRB2 (Carlier et al. 2000), NCK (Rohatgi et al. 2001) and WISH (DIP/SPIN90) (Fukuoka et al. 2001) bind to the proline rich domain in WASPs and activate the ARP2/3 complex. By binding simultaneously to N-WASP and the ARP2/3 complex, GRB2 works synergistically with CDC42 in the activation of ARP2/3 complex-mediated actin assembly (Carlier et al. 2000).
Where:
  WIP family proteins = any of WIPF1, WIPF2, WIPF3
  SH3 domain proteins = any of GRB2-1, NCK1, NCKIPSD
  CDC42:GTP:WASP/N-WASP:WIP:SH3 proteins = complex of CDC42-GTP, WASP/N-WASP, PIP2, WIP family proteins, SH3 domain proteins
Evidence (PubMed): 11340081, 10878810, 12213210, 11829459, 11553796, 11157975, 10781580
Followed by: step 21

Step 21. Src phosphorylate WASP,N-WASP
Reaction: CDC42:GTP:WASP/N-WASP:WIP:SH3 proteins [plasma membrane] + 2 ATP [cytosol] -> CDC42:GTP:p-Y-WASP/p-Y-WASL:WIP:SH3 proteins [plasma membrane] + 2 ADP [cytosol]
Catalysed by: Src-kinases [cytosol], protein tyrosine kinase activity (EC 2.7.10.2)
WASP is phosphorylated on Tyr291 (Cory et al. 2002) and N-WASP (WASL) on Tyr256 (Wu et al. 2004) by Src family of tyrosine kinases and this phosphorylation may release the autoinhibitory intramolecular interactions. The phosphorylation seems to be enhanced by the activation of CDC42. WASP phosphorylation and binding of CDC42 have a synergistic effect on the activation of the ARP2/3 complex (Takenawa & Suetsugu 2007). In N-WASP, the phosphorylation may reduce its nuclear translocation and may sustain it in its functional site in the cytoplasm (Wu et al. 2004).
Where:
  CDC42:GTP:p-Y-WASP/p-Y-WASL:WIP:SH3 proteins = complex of p-Y291-WASP/p-Y256-N-WASP, CDC42-GTP, PIP2, WIP family proteins, SH3 domain proteins
  p-Y291-WASP/p-Y256-N-WASP = any of p-Y256-WASL, p-Y291-WAS
  p-Y256-WASL: with O4'-phospho-L-tyrosine at 256
  p-Y291-WAS: with O4'-phospho-L-tyrosine at 291
  Src-kinases = any of PTK2, BTK
Evidence (PubMed): 12235133, 14676198, 17183359
Followed by: step 22

Step 22. WASPs or WAVEs activate the ARP2/3 complex
Reaction: ARP2/3 complex (ATP bound) + G-actin + WAVE2, WASP, N-WASP -> WAVE2, WASP, N-WASP:ARP2/3 complex:G-actin
Compartment: cytosol
Once WASPs (WASP and N-WASP) and WAVEs (WAVE2 and probably WAVE1 and WAVE3) are activated, their VCA region becomes available for binding to the ARP2/3 complex and actin monomer (G-actin). The actin monomer binds to the V domain and ARP2/3 complex binds to the CA domain. The simultaneous binding of G-actin and the ARP2/3 complex to the VCA region contributes to the activation of the ARP2/3-complex-mediated actin polymerization. The VCA module acts as a platform on which an actin monomer binds to the ARP2/3 complex to trigger actin polymerization (Takenawa & Suetsugu 2007).
Where:
  ARP2/3 complex (ATP bound) = complex of ARPC3, ARPC1A, ARPC2, ARP2:ATP, ARPC5, ARP3:ATP, ARPC1B, ARPC4
  ARP2:ATP = complex of ACTR2, ATP
  ARP3:ATP = complex of ACTR3, ATP
  G-actin = complex of actin, ATP
  actin = any of ACTB, ACTG1
  WAVE2, WASP, N-WASP = any of CDC42:GTP:p-Y-WASP/p-Y-WASL:WIP:SH3 proteins, p-Y,S,T-WRC:IRSp53/58:RAC1:GTP:PIP3, p-Y-WRC:IRSp53/58:RAC1:GTP:PIP3
  WAVE2, WASP, N-WASP:ARP2/3 complex:G-actin = complex of ARP2/3 complex (ATP bound), G-actin, WAVE2, WASP, N-WASP
Evidence (PubMed): 11747816, 17183359, 11329366
Follows, from another pathway: NCK recruits WASP (in Generation of second messenger molecules)
Followed by: step 23

Step 23. (WASPs, WAVE):G-actin:ARP2/3 binds F-actin
Reaction: F-actin + WAVE2, WASP, N-WASP:ARP2/3 complex:G-actin -> Mother filament:branching complex
Compartment: cytosol
Once activated, the ARP2/3 complex nucleates new actin filaments that extend from the sides of pre-existing mother actin filaments at a 70-degree angle to form Y-branched networks (Firat-Karalar & Welch 2010). These branched actin filaments push the cell membrane forward to form a pseudopod. The ARP2/3 complex is composed of two Arps (actin-related proteins), ARP2 and ARP3, and five unique proteins ARPC1, ARPC2, ARPC3, ARPC4 and ARPC5 (Gournier et al. 2001). Both ARP2 and ARP3 subunits bind ATP. There are two proposed models to explain the process of actin nucleation by ARP2/3 complex: the barbed-end branching model and the dendritic nucleation/side branching model (Le Clainche & Carlier 2008).
In barbed-end branching model, the branching/ternary complex (G-actin-WASP/WAVE-Arp2/3 complex) binds to the barbed end of the mother filament. G-actin bound to VCA domain or one of the Arp subunits incorporates into the mother filament at the barbed end, thus positioning ARP2/3 complex to initiate the daughter branch on the side of the mother filament. ARP2/3 nucleates the formation of new actin filament branches, which elongate at the barbed ends (Le Clainche & Carlier 2008, Pantaloni et al 2000, Le Clainche et al. 2003, Egile et al. 2005). In side branching model, the branching complex binds to the side of the mother actin filament mimicking an actin nucleus and initiates a lateral branch (Le Clainche & Carlier 2008, Amann & Pollard 2001).
Where:
  Mother filament:branching complex = complex of F-actin, WAVE2, WASP, N-WASP:ARP2/3 complex:G-actin
Evidence (PubMed): 15040784, 16262445, 21093244, 10878802, 10801131, 12743368, 11231582, 9600938, 11741539, 17477841, 18391171
Followed by: step 24

Step 24. Detachment of WASP/WAVE
Reaction: Mother filament:branching complex -> Mother filament:ARP2/3:actin:ADP + WAVE2, WASP, N-WASP
Compartment: cytosol
After incorporation at the branch, the actin bound to VCA domain of WASP/WAVE undergoes ATP hydrolysis and this destabilizes its interaction with WASP/WAVE. This dissociates the branched junction from the membrane-bound WASP/WAVE (Kovar 2006).
Where:
  Mother filament:ARP2/3:actin:ADP = complex of F-actin, ARP2/3 complex (ATP bound), Actin:ADP
  Actin:ADP = complex of ADP, actin
Evidence (PubMed): 16880808, 12743368
Followed by: step 25

Step 25. Branching and elongation of mother and daughter filaments
Reaction: Mother filament:ARP2/3:actin:ADP + 3 G-actin -> Mother filament:branching complex:daughter filament
Compartment: cytosol
ATP bound G-actin monomers are added to the fast growing barbed ends of both mother and daughter filaments. The polymerization of these filaments drives membrane protrusion. In the process of phagocytosis, pseudopodia extend around the antibody-bound particle to form the phagocytic cup. This elongation continues until the filament reaches steady state equilibrium with free G-actin monomers (Millard et al. 2004, Le Clainche et al. 2008).
Where:
  Mother filament:branching complex:daughter filament = complex of 2 F-actin, ARP2/3 complex (ATP bound)
Evidence (PubMed): 15040784, 18391171
Followed by: step 26

Step 26. Extension of pseudopodia by myosin-X in a PI3K dependent manner
Reaction: PI(3,4)P2 [plasma membrane] + Mother filament:branching complex:daughter filament [cytosol] + ATP [cytosol] + Myosin-X dimer [cytosol] -> Actin filament bound Myosin-X [plasma membrane] + Pi [cytosol]
Catalysed by: Myosin-X dimer [cytosol], cytoskeletal motor activity
Myosin-X (Myosin 10) is one of the downstream effectors of PI3K in FCGR-phagocytosis and is involved in pseudopod extension and closure of phagocytic cups. It is recruited to the forming phagosome by binding, through its second PH domain to membrane PIP3, a major product of PI3-kinase (Cox et al. 2002). Myosin-X may act as a motor to transport membrane cargo molecules to the forming pseudopods, influencing actin dynamics. It is not understood with certainty how myosin X contributes to the mechanism of pseudopod extension. It selectively binds to actin bundle such that each head may bind, in an ATP-sensitive manner, to two adjacent actin filaments within the actin bundle. Myosin X hydrolyze ATP and converts this chemical energy to mechanical energy moving toward the plus end/barbed end of the actin filament facing towards the tip of the growing pseudopods (Araki 2006, Chavrier 2003, Watanabe et al 2010).
Where:
  PI(3,4)P2 = 1-phosphatidyl-1D-myo-inositol 3,4-bisphosphate
  Myosin-X dimer = complex of 2 MYO10
  Actin filament bound Myosin-X = complex of PI(3,4)P2, ADP, Mother filament:branching complex:daughter filament, Myosin-X dimer
Evidence (PubMed): 12055636, 16368530, 12105426, 20392702
Follows, from another pathway: PI3K phosphorylates PIP2 to PIP3 (in Role of phospholipids in phagocytosis)
Followed by: step 27